Pathway figure: Whole-Exome Sequencing Reveals Pathogenic SIRT1 Variant in Brain Arteriovenous Malformation: A Case Report
Paper: Whole-Exome Sequencing Reveals Pathogenic SIRT1 Variant in Brain Arteriovenous Malformation: A Case Report. Kymbat Mukhtarova, et al. Genes (Basel). 2022 Oct;13(10):1689. PMC9601721, F3
Candidate Homo sapiens genes, from OCR of the figure and alias matching: INS, INSR, PTEN, STAT3, NLK, SKP2, MDM2, CDK2, USP7, FAR1, BNIP3, KLF2, ATG12, ATM

Caption: FOXO signaling pathway.
